A mathematical model

Compartments: blood (size 1)

Species
- 3',5'-Cyclic GMP: symbol M_35cgmp_e; initial 1
- 3moxtyr c: symbol M_3moxtyr_e; initial 1
- 4pyrdx c: symbol M_4pyrdx_e; initial 1
- 5-Amino-4-oxopentanoate: symbol M_5aop_e; initial 1
- Acetate: symbol ac_e; initial 1
- Acetaldehyde: symbol acald_e; initial 1
- N-Acetylneuraminate: symbol acnam_e; initial 1
- Adenine: symbol ade_e; initial 1
- Adenosine: symbol adn_e; initial 1
- Adrnl c: symbol adrnl_e; initial 1
- L-Alanine: symbol ala__L_e; initial 1
- L-Arginine: symbol arg__L_e; initial 1
- L-Ascorbate: symbol ascb__L_e; initial 1
- Bilglcur c: symbol bilglcur_e; initial 1
- Calcium: symbol ca2_e; initial 1
- CAMP: symbol camp_e; initial 1
- Choline: symbol chol_e; initial 1
- Chloride: symbol cl_e; initial 1
- Carbon monoxide: symbol co_e; initial 1
- CO2: symbol co2_e; initial 1
- L-Cysteine: symbol cys__L_e; initial 1
- Dhdascb c: symbol dhdascb_e; initial 1
- Dopamine: symbol dopa_e; initial 1
- Ethanolamine: symbol etha_e; initial 1
- Fe2+: symbol fe2_e; initial 1
- D-Fructose: symbol fru_e; initial 1
- Fumarate: symbol fum_e; initial 1
- D-Galactose: symbol gal_e; initial 1
- D-Glucosamine: symbol gam_e; initial 1
- D-Glucose: symbol glc__D_e; initial 1
- L-Glutamine: symbol gln__L_e; initial 1
- 5 L Glutamyl L alanine C8H13N2O5: symbol gluala_e; initial 1
- Glycine: symbol gly_e; initial 1
- Glycerol: symbol glyc_e; initial 1
- Oxidized glutathione: symbol gthox_e; initial 1
- H+: symbol h_e; initial 1
- H2O: symbol h2o_e; initial 1
- Hydrogen peroxide: symbol h2o2_e; initial 1
- Bicarbonate: symbol hco3_e; initial 1
- L-Homocysteine: symbol hcys__L_e; initial 1
- Hexadecanoate (n-C16:0): symbol hdca_e; initial 1
- Hypoxanthine: symbol hxan_e; initial 1
- Inosine: symbol ins_e; initial 1
- Potassium: symbol k_e; initial 1
- D-Lactate: symbol lac__D_e; initial 1
- L-Lactate: symbol lac__L_e; initial 1
- LeuktrA4 c: symbol leuktrA4_e; initial 1
- LeuktrB4 c: symbol leuktrB4_e; initial 1
- Lnlc c: symbol lnlc_e; initial 1
- L-Malate: symbol mal__L_e; initial 1
- D-Mannose: symbol man_e; initial 1
- Mepi c: symbol mepi_e; initial 1
- L-Methionine: symbol met__L_e; initial 1
- Sodium: symbol na1_e; initial 1
- Nicotinate: symbol nac_e; initial 1
- Nicotinamide: symbol ncam_e; initial 1
- Ammonium: symbol nh4_e; initial 1
- Normete  L c: symbol normete__L_e; initial 1
- Nrpphr c: symbol nrpphr_e; initial 1
- O2: symbol o2_e; initial 1
- Octadecenoate (n-C18:1): symbol ocdcea_e; initial 1
- Orotate: symbol orot_e; initial 1
- L-Phenylalanine: symbol phe__L_e; initial 1
- Phosphate: symbol pi_e; initial 1
- Putrescine: symbol ptrc_e; initial 1
- Pyridoxamine: symbol pydam_e; initial 1
- Pyridoxal: symbol pydx_e; initial 1
- Pyridoxine: symbol pydxn_e; initial 1
- Pyruvate: symbol pyr_e; initial 1
- Riboflavin: symbol ribflv_e; initial 1
- Spermidine: symbol spmd_e; initial 1
- Spermine C10H30N4: symbol sprm_e; initial 1
- Thiamin: symbol thm_e; initial 1
- Thiamin monophosphate: symbol thmmp_e; initial 1
- Urea: symbol urea_e; initial 1
- Uridine: symbol uri_e; initial 1

Reactions
1. update_M_35cgmp_e: 3',5'-Cyclic GMP => (nothing)
   rate = -pEX_M_35cgmp_e
2. update_M_3moxtyr_e: 3moxtyr c => (nothing)
   rate = -pEX_M_3moxtyr_e
3. update_M_4pyrdx_e: 4pyrdx c => (nothing)
   rate = -pEX_M_4pyrdx_e
4. update_M_5aop_e: 5-Amino-4-oxopentanoate => (nothing)
   rate = -pEX_M_5aop_e
5. update_ac_e: Acetate => (nothing)
   rate = -pEX_ac_e
6. update_acald_e: Acetaldehyde => (nothing)
   rate = -pEX_acald_e
7. update_acnam_e: N-Acetylneuraminate => (nothing)
   rate = -pEX_acnam_e
8. update_ade_e: Adenine => (nothing)
   rate = -pEX_ade_e
9. update_adn_e: Adenosine => (nothing)
   rate = -pEX_adn_e
10. update_adrnl_e: Adrnl c => (nothing)
   rate = -pEX_adrnl_e
11. update_ala__L_e: L-Alanine => (nothing)
   rate = -pEX_ala__L_e
12. update_arg__L_e: L-Arginine => (nothing)
   rate = -pEX_arg__L_e
13. update_ascb__L_e: L-Ascorbate => (nothing)
   rate = -pEX_ascb__L_e
14. update_bilglcur_e: Bilglcur c => (nothing)
   rate = -pEX_bilglcur_e
15. update_ca2_e: Calcium => (nothing)
   rate = -pEX_ca2_e
16. update_camp_e: CAMP => (nothing)
   rate = -pEX_camp_e
17. update_chol_e: Choline => (nothing)
   rate = -pEX_chol_e
18. update_cl_e: Chloride => (nothing)
   rate = -pEX_cl_e
19. update_co_e: Carbon monoxide => (nothing)
   rate = -pEX_co_e
20. update_co2_e: CO2 => (nothing)
   rate = -pEX_co2_e
21. update_cys__L_e: L-Cysteine => (nothing)
   rate = -pEX_cys__L_e
22. update_dhdascb_e: Dhdascb c => (nothing)
   rate = -pEX_dhdascb_e
23. update_dopa_e: Dopamine => (nothing)
   rate = -pEX_dopa_e
24. update_etha_e: Ethanolamine => (nothing)
   rate = -pEX_etha_e
25. update_fe2_e: Fe2+ => (nothing)
   rate = -pEX_fe2_e
26. update_fru_e: D-Fructose => (nothing)
   rate = -pEX_fru_e
27. update_fum_e: Fumarate => (nothing)
   rate = -pEX_fum_e
28. update_gal_e: D-Galactose => (nothing)
   rate = -pEX_gal_e
29. update_gam_e: D-Glucosamine => (nothing)
   rate = -pEX_gam_e
30. update_glc__D_e: D-Glucose => (nothing)
   rate = -pEX_glc__D_e
31. update_gln__L_e: L-Glutamine => (nothing)
   rate = -pEX_gln__L_e
32. update_gluala_e: 5 L Glutamyl L alanine C8H13N2O5 => (nothing)
   rate = -pEX_gluala_e
33. update_gly_e: Glycine => (nothing)
   rate = -pEX_gly_e
34. update_glyc_e: Glycerol => (nothing)
   rate = -pEX_glyc_e
35. update_gthox_e: Oxidized glutathione => (nothing)
   rate = -pEX_gthox_e
36. update_h_e: H+ => (nothing)
   rate = -pEX_h_e
37. update_h2o_e: H2O => (nothing)
   rate = -pEX_h2o_e
38. update_h2o2_e: Hydrogen peroxide => (nothing)
   rate = -pEX_h2o2_e
39. update_hco3_e: Bicarbonate => (nothing)
   rate = -pEX_hco3_e
40. update_hcys__L_e: L-Homocysteine => (nothing)
   rate = -pEX_hcys__L_e
41. update_hdca_e: Hexadecanoate (n-C16:0) => (nothing)
   rate = -pEX_hdca_e
42. update_hxan_e: Hypoxanthine => (nothing)
   rate = -pEX_hxan_e
43. update_ins_e: Inosine => (nothing)
   rate = -pEX_ins_e
44. update_k_e: Potassium => (nothing)
   rate = -pEX_k_e
45. update_lac__D_e: D-Lactate => (nothing)
   rate = -pEX_lac__D_e
46. update_lac__L_e: L-Lactate => (nothing)
   rate = -pEX_lac__L_e
47. update_leuktrA4_e: LeuktrA4 c => (nothing)
   rate = -pEX_leuktrA4_e
48. update_leuktrB4_e: LeuktrB4 c => (nothing)
   rate = -pEX_leuktrB4_e
49. update_lnlc_e: Lnlc c => (nothing)
   rate = -pEX_lnlc_e
50. update_mal__L_e: L-Malate => (nothing)
   rate = -pEX_mal__L_e
51. update_man_e: D-Mannose => (nothing)
   rate = -pEX_man_e
52. update_mepi_e: Mepi c => (nothing)
   rate = -pEX_mepi_e
53. update_met__L_e: L-Methionine => (nothing)
   rate = -pEX_met__L_e
54. update_na1_e: Sodium => (nothing)
   rate = -pEX_na1_e
55. update_nac_e: Nicotinate => (nothing)
   rate = -pEX_nac_e
56. update_ncam_e: Nicotinamide => (nothing)
   rate = -pEX_ncam_e
57. update_nh4_e: Ammonium => (nothing)
   rate = -pEX_nh4_e
58. update_normete__L_e: Normete  L c => (nothing)
   rate = -pEX_normete__L_e
59. update_nrpphr_e: Nrpphr c => (nothing)
   rate = -pEX_nrpphr_e
60. update_o2_e: O2 => (nothing)
   rate = -pEX_o2_e
61. update_ocdcea_e: Octadecenoate (n-C18:1) => (nothing)
   rate = -pEX_ocdcea_e
62. update_orot_e: Orotate => (nothing)
   rate = -pEX_orot_e
63. update_phe__L_e: L-Phenylalanine => (nothing)
   rate = -pEX_phe__L_e
64. update_pi_e: Phosphate => (nothing)
   rate = -pEX_pi_e
65. update_ptrc_e: Putrescine => (nothing)
   rate = -pEX_ptrc_e
66. update_pydam_e: Pyridoxamine => (nothing)
   rate = -pEX_pydam_e
67. update_pydx_e: Pyridoxal => (nothing)
   rate = -pEX_pydx_e
68. update_pydxn_e: Pyridoxine => (nothing)
   rate = -pEX_pydxn_e
69. update_pyr_e: Pyruvate => (nothing)
   rate = -pEX_pyr_e
70. update_ribflv_e: Riboflavin => (nothing)
   rate = -pEX_ribflv_e
71. update_spmd_e: Spermidine => (nothing)
   rate = -pEX_spmd_e
72. update_sprm_e: Spermine C10H30N4 => (nothing)
   rate = -pEX_sprm_e
73. update_thm_e: Thiamin => (nothing)
   rate = -pEX_thm_e
74. update_thmmp_e: Thiamin monophosphate => (nothing)
   rate = -pEX_thmmp_e
75. update_urea_e: Urea => (nothing)
   rate = -pEX_urea_e
76. update_uri_e: Uridine => (nothing)
   rate = -pEX_uri_e

Parameters
pEX_M_35cgmp_e = 1 10^-3 mole 3600*second^-1; pEX_M_3moxtyr_e = 1 10^-3 mole 3600*second^-1; pEX_M_4pyrdx_e = 1 10^-3 mole 3600*second^-1; pEX_M_5aop_e = 1 10^-3 mole 3600*second^-1; pEX_ac_e = 1 10^-3 mole 3600*second^-1; pEX_acald_e = 1 10^-3 mole 3600*second^-1; pEX_acnam_e = 1 10^-3 mole 3600*second^-1; pEX_ade_e = 1 10^-3 mole 3600*second^-1; pEX_adn_e = 1 10^-3 mole 3600*second^-1; pEX_adrnl_e = 1 10^-3 mole 3600*second^-1; pEX_ala__L_e = 1 10^-3 mole 3600*second^-1; pEX_arg__L_e = 1 10^-3 mole 3600*second^-1
pEX_ascb__L_e = 1 10^-3 mole 3600*second^-1; pEX_bilglcur_e = 1 10^-3 mole 3600*second^-1; pEX_ca2_e = 1 10^-3 mole 3600*second^-1; pEX_camp_e = 1 10^-3 mole 3600*second^-1; pEX_chol_e = 1 10^-3 mole 3600*second^-1; pEX_cl_e = 1 10^-3 mole 3600*second^-1; pEX_co_e = 1 10^-3 mole 3600*second^-1; pEX_co2_e = 1 10^-3 mole 3600*second^-1; pEX_cys__L_e = 1 10^-3 mole 3600*second^-1; pEX_dhdascb_e = 1 10^-3 mole 3600*second^-1; pEX_dopa_e = 1 10^-3 mole 3600*second^-1; pEX_etha_e = 1 10^-3 mole 3600*second^-1
pEX_fe2_e = 1 10^-3 mole 3600*second^-1; pEX_fru_e = 1 10^-3 mole 3600*second^-1; pEX_fum_e = 1 10^-3 mole 3600*second^-1; pEX_gal_e = 1 10^-3 mole 3600*second^-1; pEX_gam_e = 1 10^-3 mole 3600*second^-1; pEX_glc__D_e = 1 10^-3 mole 3600*second^-1; pEX_gln__L_e = 1 10^-3 mole 3600*second^-1; pEX_gluala_e = 1 10^-3 mole 3600*second^-1; pEX_gly_e = 1 10^-3 mole 3600*second^-1; pEX_glyc_e = 1 10^-3 mole 3600*second^-1; pEX_gthox_e = 1 10^-3 mole 3600*second^-1; pEX_h_e = 1 10^-3 mole 3600*second^-1
pEX_h2o_e = 1 10^-3 mole 3600*second^-1; pEX_h2o2_e = 1 10^-3 mole 3600*second^-1; pEX_hco3_e = 1 10^-3 mole 3600*second^-1; pEX_hcys__L_e = 1 10^-3 mole 3600*second^-1; pEX_hdca_e = 1 10^-3 mole 3600*second^-1; pEX_hxan_e = 1 10^-3 mole 3600*second^-1; pEX_ins_e = 1 10^-3 mole 3600*second^-1; pEX_k_e = 1 10^-3 mole 3600*second^-1; pEX_lac__D_e = 1 10^-3 mole 3600*second^-1; pEX_lac__L_e = 1 10^-3 mole 3600*second^-1; pEX_leuktrA4_e = 1 10^-3 mole 3600*second^-1; pEX_leuktrB4_e = 1 10^-3 mole 3600*second^-1
pEX_lnlc_e = 1 10^-3 mole 3600*second^-1; pEX_mal__L_e = 1 10^-3 mole 3600*second^-1; pEX_man_e = 1 10^-3 mole 3600*second^-1; pEX_mepi_e = 1 10^-3 mole 3600*second^-1; pEX_met__L_e = 1 10^-3 mole 3600*second^-1; pEX_na1_e = 1 10^-3 mole 3600*second^-1; pEX_nac_e = 1 10^-3 mole 3600*second^-1; pEX_ncam_e = 1 10^-3 mole 3600*second^-1; pEX_nh4_e = 1 10^-3 mole 3600*second^-1; pEX_normete__L_e = 1 10^-3 mole 3600*second^-1; pEX_nrpphr_e = 1 10^-3 mole 3600*second^-1; pEX_o2_e = 1 10^-3 mole 3600*second^-1
pEX_ocdcea_e = 1 10^-3 mole 3600*second^-1; pEX_orot_e = 1 10^-3 mole 3600*second^-1; pEX_phe__L_e = 1 10^-3 mole 3600*second^-1; pEX_pi_e = 1 10^-3 mole 3600*second^-1; pEX_ptrc_e = 1 10^-3 mole 3600*second^-1; pEX_pydam_e = 1 10^-3 mole 3600*second^-1; pEX_pydx_e = 1 10^-3 mole 3600*second^-1; pEX_pydxn_e = 1 10^-3 mole 3600*second^-1; pEX_pyr_e = 1 10^-3 mole 3600*second^-1; pEX_ribflv_e = 1 10^-3 mole 3600*second^-1; pEX_spmd_e = 1 10^-3 mole 3600*second^-1; pEX_sprm_e = 1 10^-3 mole 3600*second^-1
pEX_thm_e = 1 10^-3 mole 3600*second^-1; pEX_thmmp_e = 1 10^-3 mole 3600*second^-1; pEX_urea_e = 1 10^-3 mole 3600*second^-1; pEX_uri_e = 1 10^-3 mole 3600*second^-1

This is rbc (UPDATE) (SBML model, repository matthiaskoenig/sbmlutils).



E.coli core DFBA model
Model version: 1
UPDATE submodel
Submodel for dynamically updating the metabolite count. This updates the ode model based on the FBA fluxes.
Description
This is a metabolism model of Homo sapiens in SBML format.
The content of this model has been carefully created in a manual research effort. This file has been exported from the software COBRApy and further processed with the JSBML-based ModelPolisher application.
Copyright © 2016 The Regents of the University of California.
Redistribution and use of any part of this model from BiGG Models knowledge-base, with or without modification, are permitted provided that the following conditions are met:
Redistributions of this SBML file must retain the above copyright notice, this list of conditions and the following disclaimer.
Redistributions in a different form must reproduce the above copyright notice, this list of conditions and the following disclaimer in the documentation and/or other materials provided with the distribution.
For specific licensing terms about this particular model and regulations of commercial use, see this model in BiGG Models knowledge-base.
References When using content from BiGG Models knowledge-base in your research works, please cite
King ZA, Lu JS, Dräger A, Miller PC, Federowicz S, Lerman JA, Ebrahim A, Palsson BO, and Lewis NE. (2015). BiGG Models: A platform for integrating, standardizing, and sharing genome-scale models. Nucl Acids Res. doi:10.1093/nar/gkv1049